Molybdopterin biosynthesis in Pseudomonas syringae pv. tomato (strain ATCC BAA-871 / DC3000)

Class: Cofactor biosynthesis

Member: GTP 3',8-cyclase, gene moaA (PSPTO_2516), UniProt Q882V6, EC 4.1.99.22
  GTP + AH2 + S-adenosyl-L-methionine = (8S)-3',8-cyclo-7,8-dihydroguanosine 5'-triphosphate + 5'-deoxyadenosine + L-methionine + A + H(+) [RHEA:49576]
  Cofactors: [4Fe-4S] cluster
  Function: Catalyzes the cyclization of GTP to (8S)-3',8-cyclo-7,8-dihydroguanosine 5'-triphosphate.
  Evidence for the pathway: by sequence model
Member: Cyclic pyranopterin monophosphate synthase, gene moaC (PSPTO_1247), UniProt Q887P4, EC 4.6.1.17
  (8S)-3',8-cyclo-7,8-dihydroguanosine 5'-triphosphate = cyclic pyranopterin phosphate + diphosphate [RHEA:49580]
  Function: Catalyzes the conversion of (8S)-3',8-cyclo-7,8-dihydroguanosine 5'-triphosphate to cyclic pyranopterin monophosphate (cPMP).
  Evidence for the pathway: by sequence model
